Pathway figure: Th2A cells: The pathogenic players in allergic diseases
Paper: Th2A cells: The pathogenic players in allergic diseases. Ziyu Huang, et al. Front Immunol. 2022;13:916778. PMC9393262, F1
Automatic matches of the figure's words to Homo sapiens gene names (unchecked): APC, CD4, ZAP70, MT-CO1, ST2, IL33, IL1RAP, MYD88, TRAF6
Automatic matches of the figure's words to Mus musculus gene names (unchecked): Apc, Cd4, Zap70, ac, Hpgds, Il1rap, Myd88, Traf6

Caption: The signaling pathway of Th2A cells. The interaction of ST2 with IL-33 recruits MYD88 to activate TRAF6 by IRAK, leading to the activation of NF-kB released from the IKK complex. After CD161 combination with LLT1, aSMase is recruited to catalyze SM into ceramide, resulting in the aggregation in the membrane and inside the cells to mediate distinct functions. CRTH2 activated by PGD2 reduces cAMP production, thereby inhibiting NF-κB activity and phosphorylates CREB protein. Meanwhile, the same as TCR, CRTH2 also activates PKCθ, ERK/MAPK, and Ca2+ calcineurin signaling pathways to mediate cell survival, proliferation, and cytokine production through the transcription factor NF-κB, AP-1, and NFAT. Arachidonic acid derived from phospholipids is converted to PGH2 by COX-1/2, which can then be catalyzed into PGD2 by HPGDS. IKK, IκB kinase; ZAP70, ζ-chain associated protein kinase of 70 kDa; PLCγ, phospholipase Cγ; PIP2, phosphatidylinositol bisphosphate; DAG, diacylglycerol; PKCθ, protein kinase Cθ; RASGRP, RAS guanyl nucleotide–releasing protein; MAPK, mitogen-activated protein kinase; ERK, extracellular signal-regulated kinase; IP3, inositol trisphosphate; cAMP, cyclic adenosine 3, 5′-monophosphate; PKA, protein kinase A; COX-1/2, cyclooxygenases I and II; ASM, acid sphingomyelinase; CaN, calcineurin.
